Type: microRNA
Organism: Homo sapiens

Targets:
1. [this microRNA] increases the expression of WNT7A by post transcriptional regulation. PMID 30867752

Regulator: hsa-miR-127-5p
Identifier: URS00000A33DB_9606